The Carnitine O-Acyl Transferase (CarAT) Family (TC 4.C.2)

Transporter Classification Database family. Class 4: Group Translocators; subclass 4.C: Acyl CoA ligase-coupled transporters.

Peroxisomes metabolize a variety of lipids, acting as a chain-shortening system that produces acyl-CoAs of varying chain lengths, including acetyl-CoA and propionyl-CoA. Peroxisomes contain carnitine acetyltransferase (CRAT) and carnitine octanoyltransferase (CROT) that produce carnitine esters for transport out of peroxisomes, together with recently characterized acyl-CoA thioesterases (ACOTs) that produce free fatty acids. Westin et al. (2008) performed tissue expression profiling of the short- and medium-chain carnitine acyltransferases Crat, Crot and the short- and medium-chain thioesterases (Acot12) and (Acot5). They provided evidence that these enzymes are largely expressed in different tissues and do not compete for the same substrates. Rather, they provide complementary systems for transport of metabolites across the peroxisomal membrane. This may explain earlier observed tissue differences in peroxisomal production of acetyl-CoA/acetyl-carnitine/acetate and underscores the differences in peroxisome function in various organs.

The group translocation reaction believed to be catalyzed by some CrAT family members is:

Acetyl-CoA + Carnitine CoA + O-Acetylcarnitine